Targeting Programmed Cell Death to Improve Stem Cell Therapy: Implications for Treating Diabetes and Diabetes-Related Diseases
Targeting Programmed Cell Death to Improve Stem Cell Therapy: Implications for Treating Diabetes and Diabetes-Related Diseases. Qi Zhang, et al. Front Cell Dev Biol. 2021;9:809656. PMC8717932, F1

A brief overview of the main molecular mechanisms in PCDs (A) Apoptosis is initiated by the intrinsic and extrinsic pathways. In the intrinsic pathway, DNA damage activates p53, and subsequently activates Puma/Noxa to induces signaling genes including proapoptotic proteins (Bax, Bak, tBid), apoptosome (Cyt c, Apaf-1, pro-Caspase-9), antiapoptotic protein (Bcl-2), and apoptosis execution factors (caspase-3/7). The extrinsic pathway of apoptosis is initiated by the binding of TNF to its receptors, leading to the recruitment of FADD and caspase-8. In addition, caspase-8 can cleave Bid to t-Bid, which participates in the intrinsic pathway of apoptosis (B) Autophagy is initiated by nutrient sensoring, including AMPK, PI3K-1, mTORC1. Autophagosome formation and maturation are mediated PI3K-III complex, ATG3, and LC3. Finally, the autophagosome contents undergo is degraded by lysosomes (C) Necroptosis is initiated by the binding of TNF-α and the receptor TNFR. Under conditions of caspase-8 (initiator caspase of extrinsic apoptosis) is not active, the formation of necroptosome (integration of phosphorylated RIPK1 and RIPK3) induces the MLKL phosphorylation and oligomerization. Finally, the MLKL oligomers translocation to membranes and disrupt it to kill cells (D) Pyroptosis is triggered by various pathogens and danger signals. These signals activate NLRP3 inflammasome, which consists of NLRP3, ASC and procaspase-1, and subsequently leads to cleavage of GSDMD and pro-IL-1β and pro-IL-18. Finally, the N-terminal fragment of GSDMD targets to membrane to form membrane pores and induces inflammatory cell death (E) Ferroptosis is triggered by severe lipid peroxidation with ROS and iron overload, leading to membrane damage. The uptake of Fe2+ is regulated by DMT1. The lipid peroxidation is mainly caused by loss of activity of GSH and GPX4. The xCT also functions in regulating ferroptosis via Cys. In addition, p53, an initiator of intrinsic apoptosis, controls ferroptosis by regulation of the production of GSH. Abbreviations: Cyt c, cytochrome c; Apaf-1, apoptotic peptidase activating factor 1; Bcl-2, B cell chronic lymphocytic leukaemia/lymphoma-2; FADD, Fas-associated death domain; AMPK, AMP activated protein kinase; mTORC1, mammalian target of rapamycin complex 1; PI3K-1, phosphatidylinositol 3 kinase-1; ATG3, autophagy-related gene 3; LC3, light chain 3; TNF, tumor necrosis factor; TNFR, TNF receptor; TRAF2, TNF receptor associated factor 2; TRADD, TNFR1-associated death domain protein; cIAP1/2, cell inhibitor of apoptosis protein-1/2; RIPK1/3, receptor interacting protein kinase 1/3; MLKL, mixed lineage kinase domain-like protein; NLRP3, nod-like receptor protein-3; ASC, apoptosis-associated speck-like protein; GSDMD, gasdermin D; IL, interleukin; ROS, reactive oxygen species; DMT1, divalent metal ion transporter 1; xCT, cystine/glutamate antiporter SLC7A11; Cys, cystine; GSH, glutathione; GPX4, glutathione peroxidase 4.

Possible Homo sapiens genes, matched automatically to the figure's text: BAX, BID, FADD, CASP3, ATG3, PDK1, TRAF2, CAP1, MLKL, GSDMD, CASP1
Possible Mus musculus genes, matched automatically to the figure's text: Bax, Bid, Fadd, Atg3, Pdk1, Traf2, Cap1, Mlkl, Gsdmd, Casp1
